OptFlux repository model iCM925: Alanine, aspartate and glutamate metabolism /// Nitrogen metabolism /// Arginine and proline metabolism
Organism: an organism that the file does not name
1 reaction and 2 genes.

1. Glutamine synthetase, EC 6.3.1.2
   atp + glu-L + nh4 → adp + gln-L + h + pi  (cytoplasm)
   Genes: Cbei_0444 or Cbei_4206